Relations of Homo sapiens DCX in PhosphoSitePlus, through Pathway Commons

DCX has its phosphorylation controlled by CDK5 [PMID 30625347]; DYRK2 [PMID 22359282]; GSK3B [PMID 21159948, 22359282]; MAPK9 [PMID 14765123, 22359282, 32050972].